Regulatory mechanism of AQP1 in endometriosis
Inhibitory effect of AQP1 silencing on adhesion and angiogenesis in ectopic endometrial cells of mice with endometriosis through activating the Wnt signaling pathway. Chang Shu, et al. Cell Cycle. 2019;18(17):2026-2039. PMC6681775, F8

Regulatory mechanism of AQP1 in endometriosis. Silencing AQP1 activates the Wnt signaling pathway to inhibit adhesion, invasion, angiogenesis, and apoptosis of ectopic endometrial cells in mice with endometriosis. AQP1, aquaporin 1.

Text mining of the figure suggests these Homo sapiens genes: AQP1, WNT1, WNT4
Text mining of the figure suggests these Mus musculus genes: Aqp1, Wnt1, Wnt4
